Secondary metabolite biosynthesis in Penicillium soppii

Class: Secondary metabolite biosynthesis

Member: Highly reducing polyketide synthase pspA, gene pspA, UniProt P0DUK1, EC 2.3.1.-
  9 malonyl-CoA + acetyl-CoA + S-adenosyl-L-methionine + 13 NADPH + 20 H(+) => soppiline A + S-adenosyl-L-homocysteine + 9 CO2 + 13 NADP(+) + 10 CoA + 7 H2O [RHEA:66908] PMID:31086874
  Evidence for the pathway: experimental (PMID:31086874)
Member: Type III polyketide synthase pspB, gene pspB, UniProt P0DUK2, EC 2.3.1.-
  11 malonyl-CoA + acetyl-CoA + S-adenosyl-L-methionine + 12 NADPH + 22 H(+) => soppiline B + S-adenosyl-L-homocysteine + 12 CO2 + 12 NADP(+) + 12 CoA + 8 H2O [RHEA:66940] PMID:31086874
  Evidence for the pathway: experimental (PMID:31086874)
Member: Cytochrome P450 monooxygenase pspC, gene pspC, UniProt P0DUK3, EC 1.-.-.-
  soppiline B + 3 reduced [NADPH--hemoprotein reductase] + 3 O2 => soppiline C + 3 oxidized [NADPH--hemoprotein reductase] + 4 H2O + 4 H(+) [RHEA:66944] PMID:31086874
  Cofactors: heme
  Location: Membrane; Single-pass membrane protein
  Function: Cytochrome P450 monooxygenase; part of the gene cluster that mediates the biosynthesis of the alkylresorcinols called soppilines (PubMed:31086874). The biosynthesis starts with the HR-PKS pspA-catalyzed carbon chain assembly through nine chain elongation cycles, using acetyl CoA and malonyl CoA as a starter and extender units, respectively, to produce the polyketide soppiline A (PubMed:31086874). In the first round, the KR, DH, and CMeT domains work to produce 2-methyl-2-butenyl thioester (PubMed:31086874). In rounds 2 to 5, the KR, DH, and ER domains fully catalyze the reduction of the elongated beta-ketothioester, resulting in the insertion of eight methylene units (PubMed:31086874). The unusual Z,E,Z-triene motif is likely constructed during rounds 6 to 8 (PubMed:31086874). Typically, the DH domain introduces a double bond at an alpha,beta-position of an elongated polyketide chain, with the dehydration of a beta-hydroxy group (PubMed:31086874). The last extension cycle would be carried out with L-oriented beta-ketoreduction by the KR domain to produce beta-hydroxy carboxylic acid soppiline A (PubMed:31086874). The type III PKS pspB intercepts the elongated polyketide chain at round 8 from the HR-PKS pspA, followed by a tri-keto extension and decarboxylative aldol cyclization to produce 1,3,5-trisubstituted alkylresorcinol soppiline B (PubMed:31086874). Subsequently, the cytochrome P450 monooxygenase pspC catalyzes three-step oxidations at the C-4 methyl group to carboxylic acid to yield soppiline C (PubMed:31086874).
  Evidence for the pathway: experimental (PMID:31086874)
